Pathway figure: Quercetin Increases CFTR Mediated Chloride Transport and Ciliary Beat Frequency: Therapeutic Implications for Chronic Rhinosinusitis
Paper: Quercetin Increases CFTR Mediated Chloride Transport and Ciliary Beat Frequency: Therapeutic Implications for Chronic Rhinosinusitis. Shaoyan Zhang, et al. Am J Rhinol Allergy. ;25(5):307-312. PMC3584334, F6

Caption: CBF and CFTR are activated through the PKA-dependent pathway. Cl− is transported via the basal membrane through basolateral potassium channels (NKCC-1) and secreted through CFTR at the apical surface. TMEM16A is a recently identified calcium-activated Cl− channel that also contributes to apical anion transport.[] Activators (forskolin, quercetin) are indicated by the blue arrows; inhibitors by the red arrows (amiloride, CFTRinh-172, H89). The epithelial sodium channel (ENaC) is the primary apical Na+ channel. Quercetin is thought to act as a CFTR channel activator through its interactions with the nucleotide binding domains (NBD) rather than activation (phosphorylation) of the Regulatory Domain (RD).[] Quercetin also stimulates CBF through either localized changes in the composition of the periciliary fluid or an unknown mechanism of direct activation.
